Thiazolidinediones
Homo sapiens, Comparative Toxicogenomics Database, MeSH D045162

Interactions in context:
- PPARG protein promotes the reaction [Thiazolidinediones results in increased abundance of Lipids] (PMID 20079722)
